Type: protein
Organism: Homo sapiens

Curated causal relations that act on it:
Ub:E2 (complex: E2 conjugating enzyme, Ubiquitin) up-regulates the activity of [this protein] by ubiquitination.
  Evidence (PMID 34199813; Homo sapiens): The ubiquitination process is mediated sequentially by three classes of enzymes consisting of a Ub-activating enzyme E1, a Ub-conjugating enzyme E2, and a Ub ligase E3. Ub is first activated by E1 in an adenosine 5′-triphosphate (ATP)-dependent manner t

[this protein] ([this protein]) destabilizes [this protein] by ubiquitination.
  Evidence (PMID 14550572; Mus musculus, Neuro-2a cell): MIR contains, beside the ERM domain, a RING zinc finger region. The present study shows that the ubiquitin ligase activity of the RING can also be directed towards the protein itself indicating that the degradation of MIR can be regulated by autoubiquitination.

Regulated entity: MYLIP
Identifier: Q8WY64
Protein name: E3 ubiquitin-protein ligase MYLIP